Compound: Selenate
KEGG compound C05697
Also called: Selenic acid

## Properties
  Formula: H2SeO4
  Exact mass: 145.9118
  Mol weight: 144.98

## Reactions
  Selenium <=> Selenate (R03603)
  ATP + Selenate <=> Diphosphate + Adenylyl selenate (R04929, EC 2.7.7.4)
  Selenite + H2O + Ferricytochrome c <=> Selenate + Ferrocytochrome c (R07229, EC 1.97.1.9)
  p-Benzoquinone + Selenite + H2O + 2 H+ <=> Hydroquinone + Selenate (R13388, EC 1.97.1.14)

## Pathways
  Selenocompound metabolism (map00450)

## Cross-references
  CAS: 7783-08-6
  PubChem: 8004
  ChEBI: 18170
  PDB-CCD: SE4[PDBj]
  NIKKAJI: J43.592I
